Caption: Synergistic Mechanisms of PD‐1/PD‐L1 Inhibitor Combinations. This figure demonstrates how various combination therapies enhance the efficacy of PD‐1/PD‐L1 inhibitors in GC. Chemotherapy contributes to synergy by inducing ICD, which activates DCs and promotes their maturation for enhanced antigen presentation. It also upregulates MHC‐I molecule expression and modulates immune cell populations within the TME. Radiotherapy induces ICD and antigen release, activating DCs. Radiation also activates the cGAS‐STING pathway, leading to IFN‐I production. IFN‐I upregulates MHC‐I expression, promotes antigen presentation, increases CXCL10/CCL5 chemokine expression thereby enhancing CD8+ T‐cell infiltration, and can upregulate PD‐L1 via IFN‐γ signaling. Dual Immune Checkpoint Blockade involves multiple mechanisms: Anti‐CTLA‐4 antibodies facilitate initial T‐cell activation; anti‐LILRB1 antibodies can disinhibit antigen‐presenting cells. Post‐antiPD‐1/PD‐L1 therapy, adaptive resistance can manifest as upregulated TIGIT, LAG‐3, and TIM‐3 expression; co‐blockade of these targets with PD‐1/PD‐L1 restores exhausted T‐cell function. Anti‐Angiogenic Therapy normalizes tumor vasculature, improving immune cell infiltration into the TME. Targeted Therapies, such as anti‐DKK1 and anti‐HER2 agents, also induce immunosensitization. Anti‐DKK1 therapy promotes M2‐to‐M1 macrophage polarization and enhances CD8+ T‐cell infiltration. Anti‐HER2 therapies facilitate DC‐mediated antigen presentation via ADCC/ADCP and can also induce adaptive PD‐L1 upregulation. ADCs operate by delivering cytotoxic payloads to tumor cells, causing targeted cell death and a bystander effect on adjacent antigen‐negative cells, which leads to ICD, DAMP release, and DC maturation. Epigenetic and DNA Repair Regulators can upregulate MHC‐I and PD‐L1 expression, increase TMB and neoantigen release, and modulate PD‐L1‐containing exosomes, thereby augmenting tumor immunogenicity. Other Emerging Therapies demonstrate varied mechanisms: HBOT improves hypoxia, reverses immunosuppression, and enhances T‐cell function and ICI penetration. FMT modulates the gut microbiome, promoting systemic anti‐tumor immunity and ICI responsiveness. OVs induce ICD and activate both innate and adaptive immune responses. ACT directly provide tumor‐specific effector T‐cells. Collectively, these diverse strategies modify the TME and tumor cell characteristics to enhance the anti‐tumor activity of PD‐1/PD‐L1 inhibitors in GC. Created in https://BioRender.com. ACT, Autologous Cell Therapy; ADCC, Antibody‐Dependent Cellular Cytotoxicity; ADCP, Antibody‐Dependent Cellular Phagocytosis; ADCs, Antibody‐Drug Conjugates; CCL5, Chemokine (C‐C motif) Ligand 5; cGAS‐STING, cyclic GMP‐AMP Synthase/Stimulator of Interferon Genes (pathway); CTLA‐4, Cytotoxic T‐lymphocyte‐associated protein 4; CXCL10, Chemokine (C‐X‐C motif) Ligand 10; DAMP, Damage‐Associated Molecular Pattern; DKK1, Dickkopf‐related protein 1; FMT, Fecal Microbiota Transplantation; HBOT, Hyperbaric Oxygen Therapy; HER2, Human Epidermal growth factor Receptor 2; ICD, Immunogenic Cell Death; IFN‐I, Type I Interferon; LAG‐3, Lymphocyte‐activation gene 3; LILRB1, Leukocyte Immunoglobulin‐like Receptor B1; OVs, Oncolytic Viruses; TIM‐3, T‐cell Immunoglobulin and Mucin‐domain containing‐3; TIGIT, T‐cell immunoreceptor with Ig and ITIM domains; TMB, Tumor Mutational Burden; VEGF, Vascular Endothelial Growth Factor
Paper: Current Advances and Future Directions for Sensitizing Gastric Cancer to Immune Checkpoint Inhibitors. Wenke Li, et al. Cancer Med. 2025 Jul;14(14). PMC12277934, F1
Pathway figure: Synergistic Mechanisms of PD‐1/PD‐L1 Inhibitor Combinations
